Pathway figure: Immunometabolism in biofilm infection: lessons from cancer
Paper: Immunometabolism in biofilm infection: lessons from cancer. Rasoul Mirzaei, et al. Mol Med. 2022;28:10. PMC8800364, F5
Text mining of the figure suggests these Homo sapiens genes: VEGFA, CD86, CD40, NOS2

Caption: Metabolic alterations in tumor-associated dendritic cells (TADCs) during tumor progression. TADCs encounter hypoxia and tumor-derived damage-associated molecular patterns (DAMPs) to upregulate glycolysis via an initial TBK1-IKKε pathway and/or later PI3K-AKT-HIF1α pathway. HIF1α impairs the maturation of DC cells and upregulates the expression of A2b and NO (which inhibits OXPHOS). A2b-adenosine interaction induces immunosuppressive cytokines (e.g., TGF-b and IL-10) and pro-tumor cytokines (e.g., IL-6 and IL-8) that promote tumor growth. Nutrient deprivation-induced AMPK activation and lactate accumulation suppress glycolysis and upregulate OXPHOSP in TADCs. In addition, amino acid uptake, metabolism, and lipid accumulation promote immunosuppressive events that lead to tumor growth
